Reaction: uridine (MNXM1103104) + H2O (WATER) = Uracil (MNXM1368457) + aldehydo-D-ribose (MNXM732918)
Mass and charge balanced.
Compounds:
- uridine (MNXM1103104; chebi:16704), C9H12N2O6, charge 0, SMILES O=C1C=CN([C@@H]2O[C@H](CO)[C@@H](O)[C@H]2O)C(=O)N1
- H2O (WATER; mnx:WATER), H2O, charge 0, SMILES [H]O[H]
- Uracil (MNXM1368457; seedM:cpd00092), C4H4N2O2, charge 0, SMILES O=C1CC=NC(=O)N1
- aldehydo-D-ribose (MNXM732918; chebi:47014), C5H10O5, charge 0, SMILES O=C[C@H](O)[C@H](O)[C@H](O)CO

The same reaction in each source database:
- ModelSEED: H2O + Uridine = Uracil + RIBOSE

Names: uridine nucleosidase; URIDINE-NUCLEOSIDASE-RXN.c; Uridine nucleosidase; uridine hydrolase; uridine ribohydrolase; URIDINE-NUCLEOSIDASE-RXN.n
EC numbers: 3.2.2.3 (uridine nucleosidase)
Source identifiers: ModelSEED rxn27430, ModelSEED rxn29943
MetaNetX MNXR178053
